Organism: Prochlorococcus marinus (strain MIT 9312)

Sub-pathway: L-glutamate 5-semialdehyde from L-glutamate
Step 1 of 2: Glutamate 5-kinase, gene proB (PMT9312_0796), UniProt Q31B89, EC 2.7.2.11
  L-glutamate + ATP = L-glutamyl 5-phosphate + ADP [RHEA:14877]
  Location: Cytoplasm
  Evidence for the pathway: by sequence model
Step 2 of 2: Gamma-glutamyl phosphate reductase, gene proA (PMT9312_0590), UniProt Q31BU4, EC 1.2.1.41
  L-glutamate 5-semialdehyde + phosphate + NADP(+) = L-glutamyl 5-phosphate + NADPH + H(+) [RHEA:19541]
  Location: Cytoplasm
  Evidence for the pathway: by sequence model

Pathway: L-proline biosynthesis (amino-acid biosynthesis) in Prochlorococcus marinus (strain MIT 9312).
